ginsenoside 20S-protopanaxatriol
Homo sapiens, Comparative Toxicogenomics Database, MeSH C507965

Ginsenoside 20S-protopanaxatriol results in increased expression of mRNA:
- NFE2L2 (PMID 22780686)

Interactions in context:
- [ginsenoside Rb1 co-treated with ginsenoside 20S-protopanaxatriol] results in increased expression of NFE2L2 protein (PMID 22780686)
- [ginsenoside Rg1 co-treated with ginsenoside 20S-protopanaxatriol] results in increased expression of NFE2L2 protein (PMID 22780686)
